Relations of Homo sapiens PDCD4 in PhosphoSitePlus, through Pathway Commons

PDCD4 has its phosphorylation controlled by AKT1 [PMID 16357133, 16964243, 17053147, 17081983, 17287340, 18187866 and 46 more]; RPS6KA1 [PMID 16357133, 16964243, 17053147, 17081983, 17287340, 18187866 and 47 more]; RPS6KB1 [PMID 12482958, 16357133, 16964243, 17053147, 17081983, 17287340 and 47 more].